Relations of Homo sapiens HS3ST5 in Comparative Toxicogenomics Database, through Pathway Commons
This database curates links between chemicals and genes. Its gene-to-gene pairs are inferred by rule, often only because both genes are linked to the same chemical, so the cited papers may not show a direct effect.

HS3ST5 has its expression controlled by NOG [PMID 27188386].
HS3ST5 is affected by CGP 52608 [PMID 28238834]; Copper [PMID 20971185]; S-(1,2-dichlorovinyl)-L-cysteine [PMID 35811015]; all-trans-retinoic acid [PMID 23724009]; benzo[a]pyrene [PMID 22316170, 27901495]; birabresib [PMID 35486664]; copper(II) sulfate [PMID 19549813]; cyclosporin A [PMID 25562108]; dorsomorphin [PMID 27188386]; entinostat [PMID 26272509, 27188386]; leflunomide [PMID 28988120]; lipopolysaccharide [PMID 35811015]; phenylmercury acetate [PMID 26272509, 27188386]; quercetin [PMID 21632981]; sunitinib [PMID 31533062]; trichostatin A [PMID 24935251]; urethane [PMID 28818685]; valproic acid [PMID 24383497, 26272509, 27188386, 28001369]; vorinostat [PMID 27188386].
HS3ST5 is in a complex with RORA.